Nitrendipine
Bos taurus, Comparative Toxicogenomics Database, MeSH D009568

Effects on cell and tissue processes:
- Nitrendipine inhibits the reaction [Sodium Chloride inhibits the reaction [Ruthenium Red results in decreased release of sequestered calcium ion into cytosol]], in Adrenal Medulla, Mitochondria (PMID 7540145)
